Relations of Homo sapiens BMS1P17 in Comparative Toxicogenomics Database, through Pathway Commons

BMS1P17 is affected by S-(1,2-dichlorovinyl)-L-cysteine [PMID 35811015]; leflunomide [PMID 28988120]; lipopolysaccharide [PMID 35811015].